MNXR201520: reaction in the MetaNetX namespace

Reaction: N-terminal L-cysteinyl-[protein] + O2 = N-terminal S-hydroxy-S-oxy-L-cysteinyl-[protein]
Not balanced or not checked.
Compounds:
- N-terminal L-cysteinyl-[protein] (MNXM1090525; rheaG:12707)
- O2 (MNXM735438; chebi:15379), O2, charge 0, SMILES O=O
- N-terminal S-hydroxy-S-oxy-L-cysteinyl-[protein] (MNXM1563352; rheaG:17973)

The same reaction in each source database:
- Rhea 70895: N-terminal L-cysteinyl-[protein] + O2 = N-terminal S-hydroxy-S-oxy-L-cysteinyl-[protein] + H(+)
